Organism: Mus musculus

Receptors in cell-cell communication lists:
1. Gp1ba (Platelet glycoprotein Ib alpha chain): listed by Baccin 2020, Cain 2020, OmniPath ligrecextra, Skelly 2018; secreted ligand; curators' verdict: not expressed; PMID 11696542, 19286885
2. Gp1bb (Platelet glycoprotein Ib beta chain): listed by LIANA mouse consensus
3. Gp5 (Platelet glycoprotein V): listed by LIANA mouse consensus
4. Gp9 (Platelet glycoprotein IX): listed by LIANA mouse consensus

Ligand: F11
Protein name: Coagulation factor XI